Pathway figure: Visualization of metabolic pathways in the bryophytes under Cd stress (100 mg·mL− 1 Cd)
Paper: Microbiome and metabolomics analysis of different bryophytes under cadmium stress. Dongmei Lin, et al. BMC Plant Biol. 2026;26(NA). PMC13147591, F5

Caption: Visualization of metabolic pathways in the bryophytes under Cd stress (100 mg·mL− 1 Cd). Brown arrows represent the Galactose metabolism pathway. Red arrows represent the Biosynthesis of amino acids pathway. Blue arrows represent the Arachidonic acid metabolism pathway. Green arrows represent the Purine metabolism pathway. Orange arrows represent the α-linolenic acid metabolism pathway. Solid lines indicate direct metabolic pathways, and dashed lines indicate indirect interactions
